Ligand: compound 11c  [PMID: 30613327]
Type: synthetic organic

Targets:
- Plasmodium falciparum cytochrome b (inhibitor, inhibition; pIC50 9.1; plasmodium falciparum; PMID 30613327)
- Plasmodium falciparum cytochrome b [CYTB] (pIC50 7.5; plasmodium falciparum 3d7; SYBR Green I method, measured at 48h; PMID 30613327)
- Plasmodium falciparum cytochrome b (pIC50 6.3; plasmodium falciparum tm90c2b; SYBR Green I method, measured at 48h; PMID 30613327)
- Plasmodium falciparum cytochrome b (pIC50 7.8; plasmodium falciparum w2; SYBR Green I method, measured at 48h; PMID 30613327)